Targets of MIG3
Saccharomyces cerevisiae S288C, Saccharomyces Genome Database

Regulator gene: YER028C, Mig3p

Targets (11):
- YRO2 (YBR054W), Yro2p: microarray RNA expression level
- SLY1 (YDR189W), syntaxin-binding protein: microarray RNA expression level
- FMP48 (YGR052W), protein kinase FMP48: microarray RNA expression level
- TPO2 (YGR138C), spermine transporter: microarray RNA expression level
- SLH1 (YGR271W), RNA helicase: microarray RNA expression level
- CTK1 (YKL139W), cyclin-dependent serine/threonine protein kinase CTK1: microarray RNA expression level
- YLR162W, uncharacterized protein: microarray RNA expression level
- RRT15 (YLR162W-A), Rrt15p: microarray RNA expression level
- YLR297W, uncharacterized protein: microarray RNA expression level
- PML39 (YML107C), Pml39p: microarray RNA expression level
- CIP1 (YPL014W), Cip1p: microarray RNA expression level
